Type: chemical
Organism: Homo sapiens

Targets:
[this chemical] down-regulates FLT1 by chemical inhibition. Other
[this chemical] down-regulates FLT3 by chemical inhibition. Other
[this chemical] down-regulates MERTK by chemical inhibition. Other
[this chemical] down-regulates MET by chemical inhibition. Other
[this chemical] down-regulates MST1R by chemical inhibition. Other
[this chemical] down-regulates PDGFRB by chemical inhibition. Other

Regulator: MK-2461
Identifier: CID:44137946